A biochemical reaction

[Equation]
GDP-mannose + Phosphomannan <=> GMP + Phosphomannan mannosephosphate

[Compounds]
- GDP-mannose (C00096, C16H25N5O16P2)
- GMP (C00144, C10H14N5O8P)
- Phosphomannan (C02347, C6H12O6(C36H61O33P)n)
- Phosphomannan mannosephosphate (C16687, C12H23O14P(C36H61O33P)n)

[Substrate-product pairs]
- GDP-mannose / GMP (RC00002)
- Phosphomannan / Phosphomannan mannosephosphate (RC00017)

Name of this reaction: GDPmannose:phosphomannan mannosephosphotransferase
KEGG reaction R03924

[Enzymes]
- phosphomannan mannosephosphotransferase (EC 2.7.8.9)
